Diphenylamine
Danio rerio, Comparative Toxicogenomics Database, MeSH D004159

Effects on cell and tissue processes:
- [1-Methyl-4-phenyl-1,2,3,6-tetrahydropyridine affects amine metabolic process] which results in increased abundance of Diphenylamine, in Embryo, Nonmammalian (PMID 38925209)
- nicotinamide-beta-riboside inhibits the reaction [[1-Methyl-4-phenyl-1,2,3,6-tetrahydropyridine affects amine metabolic process] which results in increased abundance of Diphenylamine], in Embryo, Nonmammalian (PMID 38925209)
